MNXR113278: P1,P6-bis(5'-adenosyl)hexaphosphate nucleotidohydrolase (ATP-forming)

Reaction: 2 H(+) (MNXM1) + 2 ATP (MNXM3) = P(1),P(6)-bis(5'-adenosyl) hexaphosphate (MNXM2551) + H2O (WATER)
Mass and charge balanced.
Compounds:
- H(+) (MNXM1; mnx:PROTON), H, charge 1, SMILES [H+]
- ATP (MNXM3; chebi:30616), C10H12N5O13P3, charge -4, SMILES NC1=NC=NC2=C1N=CN2[C@@H]1O[C@H](COP(=O)([O-])OP(=O)([O-])OP(=O)([O-])[O-])[C@@H](O)[C@H]1O
- P(1),P(6)-bis(5'-adenosyl) hexaphosphate (MNXM2551; chebi:63740), C20H24N10O25P6, charge -6, SMILES NC1=NC=NC2=C1N=CN2[C@@H]1O[C@H](COP(=O)([O-])OP(=O)([O-])OP(=O)([O-])OP(=O)([O-])OP(=O)([O-])OP(=O)([O-])OC[C@H]2O[C@@H](N3C=NC4=C(N)N=CN=C43)[C@H](O)[C@@H]2O)[C@@H](O)[C@H]1O
- H2O (WATER; mnx:WATER), H2O, charge 0, SMILES [H]O[H]
EC numbers: 3.6.1.61 (diadenosine hexaphosphate hydrolase (ATP-forming))

The same reaction in each source database:
- KEGG R09879 (P1,P6-bis(5'-adenosyl)hexaphosphate nucleotidohydrolase (ATP-forming)): P1,P6-Bis(5'-adenosyl)hexaphosphate + H2O <=> 2 ATP
- MetaCyc RXN-12819: P1,P6-bis(5'-adenosyl) hexaphosphate + H2O => 2 ATP + 2 H+
- Rhea 32043: P(1),P(6)-bis(5'-adenosyl) hexaphosphate + H2O = 2 ATP + 2 H(+)
- ModelSEED rxn16718 (P1,P6-bis(5'-adenosyl)hexaphosphate nucleotidohydrolase (ATP-forming); R09879; diadenosine hexaphosphate hydrolase (ATP-forming)): H2O + P1,P6-Bis(5'-adenosyl)hexaphosphate = 2 ATP
